Pathway: D-tagatose 6-phosphate degradation
Organism: Listeria monocytogenes serotype 4a (strain HCC23)

Class: Carbohydrate metabolism

Sub-pathway: D-glyceraldehyde 3-phosphate and glycerone phosphate from D-tagatose 6-phosphate
Step 2 of 2: Tagatose 1,6-diphosphate aldolase, gene lacD (LMHCC_2092), UniProt B8DA86, EC 4.1.2.40
  D-tagatofuranose 1,6-bisphosphate = D-glyceraldehyde 3-phosphate + dihydroxyacetone phosphate [RHEA:22948]
  Evidence for the pathway: by sequence model
